Tert: innate immunity interactions
Curated in InnateDB. Organism: Mus musculus.

- Complex of 3 interactors (transcriptional regulation; Tert dna). chromatin immunoprecipitation assay, fibroblast, embryonic fibroblast cell line, PMID 20937271
- Myc interacts with Tert (physical association; Tert dna). chromatin immunoprecipitation assay, fibroblast, embryo, PMID 21187408